Caption: While these mutant BRAF inhibitors produce improved overall survival in the patients with BRAF mutations compared to standard treatment options, a major challenge remains: essentially all patients treated with these drugs relapse due to the development of drug resistance, with the median TTP of 7 months for vemurafenib and 5 months for dabrafenib (, ). Several models for resistance have been proposed: 1) reactivation of the MEK/ERK pathway bypassing BRAF (e.g., secondary mutation in NRAS, hyperactivation/overexpression of C-Raf, or activation of another MAPKK COT); or, 2) adaptive dependency upon alternative pathways (hyperactivation/overexpression of RTKs, such as PDGFRβ or IGF1R, or the AKT pathway) () (–).
Paper: Targeting the RAS oncogene. Asami Takashima, et al. Expert Opin Ther Targets. ;17(5):507-531. PMC3804031, Figure 3
Pathway figure: Targeting the RAS oncogene.
